# Heliothis virescens ascovirus nuclease-VHS inhibit celluar gene expression
KEGG ortholog K27252
